Curated chemical-gene interactions, Comparative Toxicogenomics Database
Organism: Macaca fascicularis

The compound results in increased activity of protein:
- TLR7 (PMID 29122671)

Compound: resiquimod (MeSH C402365)
